Reaction: H2O + alpha-Lactose <-> D-Glucose + D-Galactose (SABIO-RK)

Kluyveromyces lactis: beta-galactosidase (EC 3.2.1.23), LAC4 (P00723). Source: A new kinetic model of recombinant beta-galactosidase from Kluyveromyces lactis for both hydrolysis and transgalactosylation reactions (PMID 15033461).
  - alpha-Lactose + H2O => D-Galactose + D-Glucose
  - alpha-Lactose + H2O => D-Glucose + D-Galactose
Sulfolobus solfataricus: beta-galactosidase (EC 3.2.1.23), lacS (P22498). Source: Thermostable beta-galactosidase from the archaebacterium Sulfolobus solfataricus. Purification and properties (PMID 2105216).
  - alpha-Lactose + H2O => D-Galactose + D-Glucose; rate law Michaelis-Menten; pH 6.5, 30 °C; kcat/Km(alpha-Lactose) 145 M^-1 s^-1, concentration(unknown compound) 0.005 mg/ml, Km(alpha-Lactose) 0.013 M, kcat 1.9 s^-1